Reaction: Reduced glutathione + Sulforaphane <-> S-(N-(4-Methylsulfinyl)butylthiocarbamoyl)glutathione (SABIO-RK)

Homo sapiens: glutathione transferase (EC 2.5.1.18), GSTP1 (P09211). Source: Naturally occurring Phe151Leu substitution near a conserved folding module lowers stability of glutathione transferase P1-1 (PMID 12818186).
  Sulforaphane + Reduced glutathione => S-(N-(4-Methylsulfinyl)butylthiocarbamoyl)glutathione; tissue blood
  Reduced glutathione + Sulforaphane => S-(N-(4-Methylsulfinyl)butylthiocarbamoyl)glutathione; tissue blood